MetaCyc pathway: linoleate biosynthesis II (animals)

3 reactions in ModelSEED biochemistry, ordered through shared intermediates.

1. rxn12282 | RXN-9644.c | ATP + CoA + Oleate <=> PPi + AMP + cis-octadec-9-enoyl-coa | EC 6.2.1.3; dG'0 -3.2 +/- 1.6 kcal/mol (dGPredictor)
2. rxn25694 | delta12 fatty acid desaturase | O2 + cis-octadec-9-enoyl-coa + Donor-H2 <=> 2 H2O + Linoleoyl-CoA + Acceptor | EC 1.14.19.6
3. rxn45103 | unnamed reaction | O2 + 2 H+ + cis-octadec-9-enoyl-coa + 2 FERROCYTOCHROME-B5 <=> 2 H2O + Linoleoyl-CoA + 2 FERRICYTOCHROME-B5 | EC 1.14.19.6

Classes: Linoleate Biosynthesis; Unsaturated Fatty Acid Biosynthesis; Fatty Acid Biosynthesis; Fatty Acid and Lipid Biosynthesis